AMP biosynthesis via de novo pathway in Parafrankia sp. (strain EAN1pec)

Class: Purine metabolism

Sub-pathway: AMP from IMP
Step 1 of 2: Adenylosuccinate synthetase, gene purA (Franean1_0211), UniProt A8LDR3, EC 6.3.4.4
  IMP + L-aspartate + GTP = N(6)-(1,2-dicarboxyethyl)-AMP + GDP + phosphate + 2 H(+) [RHEA:15753]
  Cofactors: Mg(2+)
  Location: Cytoplasm
  Function: Plays an important role in the de novo pathway of purine nucleotide biosynthesis. Catalyzes the first committed step in the biosynthesis of AMP from IMP.
  Evidence for the pathway: by sequence model
